Reaction: glyceraldehyde 3-phosphate (MNXM1372044) + indole (MNXM735090) = 2 H(+) (MNXM1) + (1S,2R)-1-C-(indol-3-yl)glycerol 3-phosphate (MNXM730763)
Mass and charge balanced.

The same reaction in each source database:
- BiGG: Glyceraldehyde 3-phosphate + Indole = C'-(3-Indolyl)-glycerol 3-phosphate

Names: D-glyceraldehyde-3-phosphate lyase; Tryptophan synthase (indoleglycerol phosphate); indole-3-glycerol-phosphate lyase; tryptophan synthase
EC numbers: 4.1.2.8 (indole-3-glycerol-phosphate lyase); 4.2.1.20 (tryptophan synthase)
Source identifiers: BiGG G3PL, BiGG TRPS3
MetaNetX MNXR151535
